Pathway: chorismate biosynthesis
Organism: Carsonella ruddii (strain PV)

Class: Metabolic intermediate biosynthesis

Sub-pathway: chorismate from D-erythrose 4-phosphate and phosphoenolpyruvate
Step 7 of 7: Chorismate synthase, gene aroC (CRP_079), UniProt Q05FR1, EC 4.2.3.5
  5-O-(1-carboxyvinyl)-3-phosphoshikimate = chorismate + phosphate [RHEA:21020]
  Cofactors: FMNH2
